# TNRC6A
Type: protein
Organism: Homo sapiens
Identifier: Q8NDV7
Protein name: Trinucleotide repeat-containing gene 6A protein

Curated causal relations that act on it:
1. TRIM65 (E3 ubiquitin-protein ligase TRIM65) destabilizes TNRC6A by polyubiquitination.
  Evidence (PMID 24778252; Homo sapiens, HeLa cell): Ubiquitination assays demonstrate that TRIM65 is an ubiquitin E3 ligase for TNRC6 proteins. The combination of overexpression and knockdown studies establishes that TRIM65 relieves miRNA-driven suppression of mRNA expression through ubiquitination and subsequent degradation of TNRC6.